MNXR112568: R09131

Reaction: H(+) + O2 + NADPH + 1,2,3,4-tetrachlorobenzene = NADP(+) + (1R,2S)-3,4,5,6-tetrachlorocyclohexa-3,5-diene-1,2-diol
Mass and charge balanced.
EC numbers: 1.14.12.-

The same reaction in each source database:
- KEGG R09131: 1,2,3,4-Tetrachlorobenzene + Oxygen + NADPH + H+ <=> cis-Chlorobenzene dihydrodiol + NADP+
- ModelSEED rxn15993 (R09131): NADPH + O2 + H+ + 1,2,3,4-Tetrachlorobenzene = NADP + cis-Chlorobenzene dihydrodiol
